KHDRBS2: pathway-derived functional interactions
Reactome functional interaction network. Organism: Homo sapiens.

KHDRBS2 is acted on by [catalysis] PTK6.